EC 6.2.1.20: long-chain-fatty-acid-[acyl-carrier-protein] ligase (BRENDA) (part 2 of 2)
Reaction: ATP + a long-chain fatty acid + an [acyl-carrier protein] = AMP + diphosphate + a long-chain acyl-[acyl-carrier protein]

Protein in Actinoplanes friuliensis: Q7X541 [Paul 2017]
Natural substrates and products in Actinoplanes friuliensis: ATP + a long-chain fatty acid + an [acyl-carrier protein] -> AMP + diphosphate + a long-chain acyl-[acyl-carrier protein] [Paul 2017]; ATP + a long-chain fatty acid + LipD -> AMP + diphosphate + a long-chain acyl-LipD [Paul 2017]
Substrates and products in Actinoplanes friuliensis: ATP + a long-chain fatty acid + LipD -> AMP + diphosphate + a long-chain acyl-LipD (LipD structure analysis and comparisons, overview) [Paul 2017]; different surface charges of acyl-carrier protein derivatives LipD and FAS-ACP from Actinoplanes friuliensis allow the acyl-CoA ligase to interact preferentially with the LipD instead of binding to the FAS-ACP, overview [Paul 2017]
Cofactors in Actinoplanes friuliensis: ATP [Paul 2017]
Metals and ions in Actinoplanes friuliensis: Mg2+ (required for activity) [Paul 2017]
Function in Actinoplanes friuliensis: metabolism (friulimicin is a cyclic lipodecapeptide antibiotic that is produced by Actinoplanes friuliensis. Similar to the related lipopeptide drug daptomycin, the peptide skeleton of friulimicin is synthesized by a large multienzyme nonribosomal peptide synthetase (NRPS) system. The LipD protein plays a major role in the acylation reaction of friulimicin. The attachment of the fatty acid group promotes its antibiotic activity. Phylogenetic analysis reveals that LipD is most closely related to other freestanding acyl carrier proteins (ACPs), for which the genes are located near to NRPS gene clusters) [Paul 2017]; physiological function (LipA seems to be involved in the initiation of the acylation reaction during the synthesis of lipopeptide antibiotics through the nonribosomal peptide synthetase (NRPS) system. The activation of the fatty acid is carried out by a two-step catalysis reaction in the presence of ATP and Mg2+) [Paul 2017]
Names used in Actinoplanes friuliensis: Acyl-CoA ligase [Paul 2017]; Acyl-CoA synthetase [Paul 2017]; LipA [Paul 2017]

Protein in Vibrio harveyi B392: studied in [Shen 1992]; aasS (Q00IB3) [Jiang 2006]
Substrates and products in Vibrio harveyi B392: ATP + decanoic acid + [acyl-carrier protein] -> AMP + diphosphate + decanoyl-[acyl-carrier protein] [Shen 1992]; ATP + hexanoic acid + [acyl-carrier protein] -> AMP + diphosphate + hexanoyl-[acyl-carrier protein] [Shen 1992]; ATP + lauric acid + [acyl-carrier protein] -> AMP + diphosphate + lauroyl-[acyl-carrier protein] [Shen 1992]; ATP + myristic acid + [acyl-carrier protein] -> AMP + diphosphate + myristoyl-[acyl-carrier protein] [Shen 1992]; ATP + octanoic acid + [acyl-carrier protein] -> AMP + diphosphate + octanoyl-[acyl-carrier protein] [Shen 1992]; ATP + an acid + [acyl-carrier protein] -> AMP + diphosphate + acyl-[acyl-carrier protein] [Jiang 2006]; ATP + octanoate + [acyl-carrier protein] -> AMP + diphosphate + octanoyl-[acyl-carrier protein] (acyl-carrier protein from Eschrichia coli is a good substrate, whilst octanoylation of the Lactococcus lactis acyl-carrier protein is very weak and that of the bovine mitochondrial acyl-carrier protein only barely detectable) [Jiang 2006]; ATP + tetradecanoate + [acyl-carrier protein] -> AMP + diphosphate + tetradecanoyl-[acyl-carrier protein] [Jiang 2006]

Protein in Pseudomonas aeruginosa: studied in [Ma 2017]
Natural substrates and products in Pseudomonas aeruginosa: ATP + a long-chain fatty acid + an [acyl-carrier protein] -> AMP + diphosphate + a long-chain acyl-[acyl-carrier protein] [Ma 2017]
Substrates and products in Pseudomonas aeruginosa: the cell-free extract of Pseudomonas aeruginosa can acylate only the holo-form of the acyl carrier protein AcpP1 for the synthesis of fatty acids, while it is inactive with acyl carrier proteins AcpP2 and AcpP3 [Ma 2017]
Cofactors in Pseudomonas aeruginosa: ATP [Ma 2017]
Metals and ions in Pseudomonas aeruginosa: Mg2+ (required) [Ma 2017]
Function in Pseudomonas aeruginosa: malfunction (Pseudomonas aeruginosa acpP1 deletion is lethal, while disruption of acpP2 or acpP3 in the Pseudomonas aeruginosa genome allowa mutant strains to grow like the wild-type strain. AcpP1 functions in fatty acid biosynthesis with the enzyme acyl-ACP synthetase, acpP2 and acpP3 do not play roles in the fatty acid synthetic pathway. Replacement of acpP1 with Escherichia coli acpP reduces the ability of Pseudomonas aeruginosa to produce some exo-products and abolished swarming motility) [Ma 2017]; physiological function (only the acpP1 gene can restore growth in the Escherichia coli acpP mutant strain CY1877, while genes acpP2 and acpP3 are ineffective, neither AcpP2 nor AcpP3 can act as a substrate for synthesis of N-acylhomoserine lactones molecules in vivo. Gene acpP1 is essential for Pseudomonas aeruginosa growth) [Ma 2017]
Names used in Pseudomonas aeruginosa: AasS [Ma 2017]; Acyl-ACP synthetase [Ma 2017]

Protein in Chlamydia trachomatis D/UW-3/Cx: aas (O84781) (propagated in human cells) [Yao 2015]; aas (O84781) (in human cells, e.g. HeLa cells) [Soupene 2017]
Natural substrates and products in Chlamydia trachomatis D/UW-3/Cx: ATP + a long-chain fatty acid + an [acyl-carrier protein] -> AMP + diphosphate + a long-chain acyl-[acyl-carrier protein] (the enzyme uses host cell fatty acids as substrates) [Yao 2015]; exogenous fatty acids are elongated and incorporated into phospholipids by Escherichia coli-expressing AasC, illustrating its function as an acyl-ACP synthetase in vivo [Yao 2015]; ATP + a long-chain fatty acid + an [acyl-carrier protein] -> AMP + diphosphate + a long-chain acyl-[acyl-carrier protein] [Soupene 2017]
Substrates and products in Chlamydia trachomatis D/UW-3/Cx: ATP + oleate + an [acyl-carrier protein] -> AMP + diphosphate + oleoyl-[acyl-carrier protein] [Yao 2015]; ATP + palmitate + an [acyl-carrier protein] -> AMP + diphosphate + palmitoyl-[acyl-carrier protein] (preferred acyl substrate) [Yao 2015]

Protein in Allium ampeloprasum: studied in [Lessire 1979]
Substrates and products in Allium ampeloprasum: ATP + oleic acid + [acyl-carrier protein] -> AMP + diphosphate + oleoyl-[acyl-carrier protein] [Lessire 1979]; ATP + palmitic acid + [acyl-carrier protein] -> AMP + diphosphate + palmitoyl-[acyl-carrier protein] [Lessire 1979]; ATP + stearic acid + [acyl-carrier protein] -> AMP + diphosphate + stearoyl-[acyl-carrier protein] (stearic acid is a better substrate than palmitic acid or oleic acid) [Lessire 1979]
Metals and ions in Allium ampeloprasum: Mg2+ (required) [Lessire 1979]
Source tissue in Allium ampeloprasum: plant epidermis [Lessire 1979]

Protein in Chlamydia trachomatis 434/Bu: propagated in HeLa cells [Yao 2015]
Natural substrates and products in Chlamydia trachomatis 434/Bu: ATP + a long-chain fatty acid + an [acyl-carrier protein] -> AMP + diphosphate + a long-chain acyl-[acyl-carrier protein] (the enzyme uses host cell fatty acids as substrates) [Yao 2015]; exogenous fatty acids are elongated and incorporated into phospholipids by Escherichia coli-expressing AasC, illustrating its function as an acyl-ACP synthetase in vivo [Yao 2015]
Substrates and products in Chlamydia trachomatis 434/Bu: ATP + oleate + an [acyl-carrier protein] -> AMP + diphosphate + oleoyl-[acyl-carrier protein] [Yao 2015]; ATP + palmitate + an [acyl-carrier protein] -> AMP + diphosphate + palmitoyl-[acyl-carrier protein] (preferred acyl substrate) [Yao 2015]

Protein in Plasmodium falciparum: studied in [Sharma 2005]
Cloning in Plasmodium falciparum: overexpression in Escherichia coli [Sharma 2005]
Names used in Plasmodium falciparum: PfACP [Sharma 2005]

Protein in Synechocystis sp.: PCC 6803 [Kaczmarzyk 2010]
Function in Synechocystis sp.: physiological function (knockout mutant strains show two phenotypes characterized by the inability to utilize exogenous fatty acids and by the secretion of endogenous fatty acids into the culture medium. The detected free fatty acids are released from membrane lipids. The data suggest a considerable turnover of lipid molecules and a role for Aas activity in recycling the released fatty acids) [Kaczmarzyk 2010]

Protein in Synechococcus elongatus PCC 7942: studied in [Takatani 2015]
Natural substrates and products in Synechococcus elongatus PCC 7942: ATP + a long-chain fatty acid + an [acyl-carrier protein] -> AMP + diphosphate + a long-chain acyl-[acyl-carrier protein] [Takatani 2015]

References:
[Lessire 1979] Lessire, R.; Cassagne, C. Direct synthesis of stearoyl-acyl carrier protein from stearate by microsomes from Allium porrum epidermal cells (1979), Plant Sci. Lett., 14, 43-48.
[Shen 1992] Shen, Z.; Fice, D.; Byers, D.M. Preparation of fatty-acylated derivatives of acyl carrier protein using Vibrio harveyi acyl-ACP synthetase (1992), Anal. Biochem., 204, 34-39.
[Sharma 2005] Sharma, S.K.; Modak, R.; Sharma, S.; Sharma, A.K.; Sarma, S.P.; Surolia, A.; Surolia, N. A novel approach for over-expression, characterization, and isotopic enrichment of a homogeneous species of acyl carrier protein from Plasmodium falciparum (2005), Biochem. Biophys. Res. Commun., 330, 1019-1026.
[Jiang 2006] Jiang, Y.; Chan, C.H.; Cronan, J.E. The soluble acyl-acyl carrier protein synthetase of Vibrio harveyi B392 is a member of the medium chain acyl-CoA synthetase family (2006), Biochemistry, 45, 10008-10019.
[Kaczmarzyk 2010] Kaczmarzyk, D.; Fulda, M. Fatty acid activation in cyanobacteria mediated by acyl-acyl carrier protein synthetase enables fatty acid recycling (2010), Plant Physiol., 152, 1598-1610.
[Ma 2017] Ma, J.C.; Wu, Y.Q.; Cao, D.; Zhang, W.B.; Wang, H.H. Only acyl carrier protein 1 (AcpP1) functions in Pseudomonas aeruginosa fatty acid synthesis (2017), Front. Microbiol., 8, 2186 .
[Yao 2015] Yao, J.; Dodson, V.J.; Frank, M.W.; Rock, C.O. Chlamydia trachomatis scavenges host fatty acids for phospholipid synthesis via an acyl-acyl carrier protein synthetase (2015), J. Biol. Chem., 290, 22163-22173 .
[Takatani 2015] Takatani, N.; Use, K.; Kato, A.; Ikeda, K.; Kojima, K.; Aichi, M.; Maeda, S.; Omata, T. Essential role of acyl-ACP synthetase in acclimation of the cyanobacterium Synechococcus elongatus strain PCC 7942 to high-light conditions (2015), Plant Cell Physiol., 56, 1608-1615 .
[Paul 2017] Paul, S.; Ishida, H.; Nguyen, L.T.; Liu, Z.; Vogel, H.J. Structural and dynamic characterization of a freestanding acyl carrier protein involved in the biosynthesis of cyclic lipopeptide antibiotics (2017), Protein Sci., 26, 946-959 .
[Soupene 2017] Soupene, E.; Kuypers, F.A. Phosphatidylserine decarboxylase CT699, lysophospholipid acyltransferase CT775, and acyl-ACP synthase CT776 provide membrane lipid diversity to Chlamydia trachomatis (2017), Sci. Rep., 7, 15767 .